Possible Homo sapiens genes, matched automatically to the figure's text: TH, DDC, COMT, CLOCK, BMAL1

Caption: Simplified version of the KEGG (Kyoto Encyclopedia of Genes and Genomes) dopaminergic synapse pathway. Genes from the specific reading disability list are marked in red
Paper: Four Decades of Inquiry Into the Genetic Bases of Specific Reading Disability. Pavel Dobrynin, et al. J Speech Lang Hear Res. 2025 Nov;68(11). PMC12926963, F7
Pathway figure: Simplified version of the KEGG (Kyoto Encyclopedia of Genes and Genomes) dopaminergic synapse pathway
